Reaction catalysed:
- beta-D-galactosyl-(1<->1)-sphing-4-enine + 3'-phosphoadenylyl sulfate = 6-O-sulfo-beta-D-galactosyl-(1<->1)-sphing-4-enine + adenosine 3',5'-bisphosphate + H(+)
Rhea reactions: beta-D-galactosyl-(1<->1)-sphing-4-enine + 3'-phosphoadenylyl sulfate = 6-O-sulfo-beta-D-galactosyl-(1<->1)-sphing-4-enine + adenosine 3',5'-bisphosphate + H(+) (RHEA:14137)

This is EC 2.8.2.13, psychosine sulfotransferase.
Class: Transferases (EC 2.-.-.-) > Transferring sulfur-containing groups (EC 2.8.-.-) > Sulfotransferases (EC 2.8.2.-)
